AFAP1 (Homo sapiens): relations recorded in Comparative Toxicogenomics Database
Pathway Commons computed the links between genes from records about chemicals. Many just mean that two genes share a chemical or a treatment in the cited papers.

AFAP1 has its expression controlled by NOG [PMID 27188386]; PPARA [PMID 19710929].
AFAP1 has its state changed by AQP7 [PMID 11972053, 32406909]; AQP9 [PMID 11972053, 19341753, 32406909]; AS3MT [PMID 28537708, 32406909]; CTSL [PMID 23968587, 32406909]; GSTO1 [PMID 16930657, 32406909]; PNP [PMID 12928150, 19248796, 32406909]; SLCO1B1 [PMID 16479312, 32406909].
AFAP1 is affected by Aflatoxin B2 alpha [PMID 30157460]; Arsenic [PMID 25304211]; Arsenic Trioxide [PMID 15761015]; CGP 52608 [PMID 28238834]; Copper [PMID 24690739]; Enterolactone [PMID 19167446]; FR900359 [PMID 37730182]; N(alpha)-methyl-L-tryptophan [PMID 31054353]; Resveratrol [PMID 23557933]; aflatoxin B1 [PMID 27153756, 30157460]; all-trans-retinoic acid [PMID 21934132, 23724009]; aristolochic acid A [PMID 33212167]; arsenite(3-) [PMID 32406909]; avobenzone [PMID 31016361]; benzo[a]pyrene [PMID 21632981, 27901495, 30157460]; benzo[e]pyrene [PMID 30157460]; bis(2-ethylhexyl) phthalate [PMID 31163220]; bisphenol A [PMID 31629898]; butan-1-ol [PMID 29432896]; cobalt dichloride [PMID 19320972]; coumarin [PMID 35688186]; coumestrol [PMID 19167446]; cyclosporin A [PMID 20106945]; dicrotophos [PMID 28302478]; disulfiram [PMID 24690739].
AFAP1 is affected by dorsomorphin [PMID 27188386]; ethylparaben [PMID 37690743]; folic acid [PMID 17320366]; fonofos [PMID 22847954]; hydroquinone [PMID 31256213]; hydroquinone O-beta-D-glucopyranoside [PMID 17103032]; ivermectin [PMID 32959892]; lamivudine [PMID 15784690]; methapyrilene [PMID 30157460]; paracetamol [PMID 29067470]; parathion [PMID 22847954]; perfluorononanoic acid [PMID 32588087]; phenol red [PMID 31629898]; phenylmercury acetate [PMID 26272509, 27188386]; pirinixic acid [PMID 19710929]; potassium chromate [PMID 22714537]; quercetin [PMID 35688186]; terbufos [PMID 22847954]; trichostatin A [PMID 26272509, 27188386]; tris(2-butoxyethyl) phosphate [PMID 29024780]; valproic acid [PMID 23179753, 24383497, 24935251, 25979313, 26272509, 27188386]; zidovudine [PMID 15784690].
AFAP1 is in a complex with G3BP1; RORA.